Curated chemical-gene interactions, Comparative Toxicogenomics Database
Organism: Mus musculus

The compound results in increased expression of protein:
- Esr2 (PMID 27634370)

Interactions in context:
- ESR2 protein alternative form inhibits the reaction [the compound results in increased expression of ESR2 protein] (PMID 27634370)
- HSD17B12 protein results in increased chemical synthesis of the compound (PMID 17641292)

Compound: Androstenediol (MeSH D015114)
